Possible Homo sapiens genes, matched automatically to the figure's text: GRK2, HP, GSDMD

Caption: Reactive oxygen species/G protein-coupled receptor kinase 2/hypoxia-inducible factor-1α/nucleotide-binding oligomerization segment-like receptor family 3- (ROS/GRK2/HIF-1α/NLRP3-) mediated pyroptosis in fibroblast-like synoviocytes (FLS) promotes synovitis under hypoxia and the regulation by monomeric derivatives of paeoniflorin (MDP). The level of ROS in FLS rises sharply under hypoxia. Then, excessive ROS promotes GRK2 expression and increases the levels of phosphorylated GRK2 S670, which then increases HIF-1α synthesis. This elevated HIF-1α is transferred to the nucleus to initiate the transcription of the NLRP3 inflammasome. The abnormally high level of NLRP3 inflammasome is activated under hypoxia to form activated cleaved-caspase-1, which, in turn, shears gasdermin D (GSDMD), interleukin- (IL-) 1β, and IL-18 to induce FLS pyroptosis. Monomeric derivative of paeoniflorin (MDP) inhibits the phosphorylation of GRK2 S670 to reduce FLS pyroptosis and relieve synovitis.
Paper: The ROS/GRK2/HIF-1α/NLRP3 Pathway Mediates Pyroptosis of Fibroblast-Like Synoviocytes and the Regulation of Monomer Derivatives of Paeoniflorin. Zhongyang Hong, et al. Oxid Med Cell Longev. 2022;2022:4566851. PMC8817856, F8
Pathway figure: ROS/GRK2/HIF-1A/NLRP3 Pathway Mediates Pyroptosis of Fibroblast-Like Synoviocytes and the Regulation of Monomer Derivatives of Paeoniflorin
